Pathway: L-tryptophan biosynthesis
Organism: Acidiphilium cryptum (strain JF-5)

Class: Amino-acid biosynthesis

Sub-pathway: L-tryptophan from chorismate
Step 3 of 5: N-(5'-phosphoribosyl)anthranilate isomerase, gene trpF (Acry_1722), UniProt A5FZ94, EC 5.3.1.24
  N-(5-phospho-beta-D-ribosyl)anthranilate = 1-(2-carboxyphenylamino)-1-deoxy-D-ribulose 5-phosphate [RHEA:21540]
  Evidence for the pathway: by sequence model
Step 5 of 5: Tryptophan synthase alpha chain, gene trpA (Acry_1329), UniProt A5FY58, EC 4.2.1.20
  (1S,2R)-1-C-(indol-3-yl)glycerol 3-phosphate + L-serine = D-glyceraldehyde 3-phosphate + L-tryptophan + H2O [RHEA:10532]
  Function: The alpha subunit is responsible for the aldol cleavage of indoleglycerol phosphate to indole and glyceraldehyde 3-phosphate.
  Evidence for the pathway: by sequence model
Step 5 of 5: Tryptophan synthase beta chain, gene trpB (Acry_1328), UniProt A5FY57, EC 4.2.1.20
  (1S,2R)-1-C-(indol-3-yl)glycerol 3-phosphate + L-serine = D-glyceraldehyde 3-phosphate + L-tryptophan + H2O [RHEA:10532]
  Cofactors: pyridoxal 5'-phosphate
  Evidence for the pathway: by sequence model
